PRKAR1A (Homo sapiens): relations recorded in Comparative Toxicogenomics Database
This database curates links between chemicals and genes. Its gene-to-gene pairs are inferred by rule, often only because both genes are linked to the same chemical, so the cited papers may not show a direct effect.

PRKAR1A has its expression controlled by NOG [PMID 27188386].
PRKAR1A is affected by 1-chloro-2,4-dinitrobenzene; 1-nitropyrene [PMID 19041380]; 17beta-estradiol [PMID 27026707]; 4,4'-sulfonyldiphenol [PMID 34186270]; Arsenic Trioxide [PMID 22521957]; Bisphenol B [PMID 34186270]; FR900359 [PMID 37730182]; Mitotane [PMID 23254310]; acrolein [PMID 32699268]; aflatoxin B1 [PMID 30157460]; all-trans-retinoic acid [PMID 21934132, 33167477]; alpha-pinene [PMID 32699268]; antimycin A [PMID 33512557]; azoxystrobin [PMID 33512557]; bisphenol A [PMID 30903817, 34186270]; bisphenol F [PMID 34186270]; cadmium atom [PMID 21694771, 35301059]; cadmium dichloride [PMID 18560533, 33453195]; caffeine [PMID 35688186]; cisplatin [PMID 25450742]; copper(II) oxide [PMID 25470785]; copper(II) sulfate [PMID 19549813]; coumarin [PMID 35688186]; cyclosporin A [PMID 25562108]; deguelin [PMID 33512557].
PRKAR1A is affected by dorsomorphin [PMID 27188386]; doxorubicin [PMID 29385562]; fenpyroximate [PMID 33512557]; hydrogen peroxide [PMID 21179406]; methylparaben [PMID 31745603]; ozone [PMID 32699268]; picoxystrobin [PMID 33512557]; quinoline [PMID 18645022]; rigosertib [PMID 22351695]; rotenone [PMID 33512557]; sunitinib [PMID 31533062]; tebufenpyrad [PMID 33512557]; tert-butyl hydroperoxide [PMID 15336504]; tetrahydropalmatine [PMID 20109541]; trichostatin A [PMID 26272509, 27188386]; valproic acid [PMID 23179753, 25979313, 27188386, 29154799]; volatile organic compound [PMID 32699268].
PRKAR1A is in a complex with PRKACB [PMID 15023366].